Sotalol
KEGG compound C07309

## Properties
* Formula: C12H20N2O3S
* Exact mass: 272.1195
* Mol weight: 272.37

## Comment
* Same as: D08525

## Cross-references
* CAS: 3930-20-9
* PubChem: 9517
* NIKKAJI: J10.583J
